5-diphosphomevalonic acid
Homo sapiens, Comparative Toxicogenomics Database, MeSH C046285

Interactions in context:
- MVD protein results in increased metabolism of 5-diphosphomevalonic acid (PMID 9392419)
